Automatic matches of the figure's words to Homo sapiens gene names (unchecked): GNAI3, GNAI2, GNAI1, ELF3, GNAO1, GNAT1, GNAT2, CLOCK, TNFSF14, GNAZ, GNAT3

Caption: Major flowering pathway genes of bread wheat (Triticum aestivum L.) and barley (Hordeum vulgare L.). Positive and negative regulatory connections are indicated by arrows and lines with T-ends, respectively. White arrows or T-ends indicate regulatory connections occurring primarily under long days. Gene name abbreviations are explained in Supplementary Table .
Paper: Genetic Architecture of Flowering Phenology in Cereals and Opportunities for Crop Improvement. Camilla B. Hill, et al. Front Plant Sci. 2016;7:1906. PMC5165254, FIGURE 2
Pathway figure: Major flowering pathway genes of bread wheat (Triticum aestivum L.) and barley (Hordeum vulgare L.)
